RHOG GTPase cycle

Organism: Homo sapiens
Source: Reactome R-HSA-9013408

This pathway catalogues RHOG guanine nucleotide exchange factors (GEFs), GTPase activator proteins (GAPs), GDP dissociation inhibitors (GDIs) and RHOG effectors. RHOG is a RAC-related RHO GTPase, ~70% identical to RAC1 (Vincent et al. 1992, de Curtis 2008). RHOG is broadly expressed in different tissue types. It regulates the cytoskeleton, acting either upstream of or in parallel to RAC1. RHOG regulates cell polarity, adhesion, migration and invasion, contributing to the formation of lamellipodia and invadopodia (Gauthier-Rouvière et al. 1998, Al-Koussa et al. 2020). The ortholog of RHOG is required for neuronal development in C. elegans (de Curtis 2008). RHOG is involved in VEGF signaling and angiogenesis (El Baba et al. 2020). RHOG cooperates with RAC1 and CDC42 in malignant cell transformation (Roux et al. 1997) and may contribute to invasiveness of cancer cells (Al-Koussa et al. 2020).
PMID: 32377503, 32089990, 1620121, 9614181, 9285711, 18075254

Parent pathway: RHO GTPase cycle

Steps, following the curated links (steps without a link are placed after those that make their inputs):

Step 1. RHOG GEFs activate RHOG
Reaction: RHOG:GDP [plasma membrane] + GTP [cytosol] -> GDP [cytosol] + RHOG:GTP [plasma membrane]
Catalyst: RHOG GEFs [cytosol], guanyl-nucleotide exchange factor activity
The following guanine nucleotide exchange factors (GEFs) were shown to bind RHOG and catalyze GDP to GTP exchange on RHOG, resulting in formation of the active RHOG:GTP complex:
ITSN1 (Jaiswal et al. 2013)
KALRN (May et al. 2002)
MCF2 (Zheng et al. 1995; Movilla and Bustelo 1999)
PREX1 (Damoulakis et al. 2014; Jaiswal et al. 2013)
TRIO (Blangy et al. 2000; Estrach et al. 2002; Peurois et al. 2017; Jaiswal et al. 2013; supported by interaction of TRIO with inactive RHOG mutant reported by Bagci et al. 2020)
VAV1 (Schuebel et al. 1998)
VAV3 (Movilla and Bustelo 1999)
The following GEFs, annotated as RHOG candidate GEFs, were shown to activate RHOG in some, but not all studies:
ARHGEF16 (Hiramoto Yamaki et al. 2010; Harada et al. 2011: RHOG directed GEF activity; Bagci et al. 2020: no binding to inactive RHOG)
ARHGEF26 (Ellerbroek et al. 2004: RHOG directed GEF activity; Bagci et al. 2020: no binding to inactive RHOG)
ARHGEF5 (Wang et al. 2009: weak RHOG directed GEF activity; Bagci et al. 2020: no binding to inactive RHOG)
MCF2L (Wennerberg et al. 2002; Jaiswal et al. 2013: RHOG directed GEF activity; Bagci et al. 2020: no binding to inactive RHOG)
VAV2 (Schuebel et al. 1998; Wennerberg et al. 2002; Jaiswal et al. 2013: RHOG directed GEF activity; Bagci et al. 2020: no binding to inactive RHOG)
The following GEFs were shown to either not act on RHOG or to not bind to inactive RHOG mutant in the high throughput screen by Bagci et al. 2020:
AKAP13 (Bagci et al. 2020)
ARHGEF1 (Bagci et al. 2020)
ARHGEF11 (Jaiswal et al. 2013; Bagci et al. 2020)
ARHGEF12 (Jaiswal et al. 2013; Bagci et al. 2020)
ARHGEF17 (Bagci et al. 2020)
ARHGEF2 (Bagci et al. 2020)
ARHGEF28 (Jaiswal et al. 2013)
ARHGEF3 (Arthur et al. 2002)
ARHGEF4 (Jaiswal et al. 2013)
ARHGEF40 (Bagci et al. 2020)
ARHGEF7 (Bagci et al. 2020)
ARHGEF9 (Jaiswal et al. 2013)
BCR (Bagci et al. 2020)
DNMBP (Jaiswal et al. 2013; Bagci et al. 2020)
DOCK6 (Bagci et al. 2020)
DOCK7 (Bagci et al. 2020)
DOCK8 (Bagci et al. 2020)
DOCK9 (Ruiz Lafuente et al. 2015; Bagci et al. 2020)
DOCK10 (Ruiz Lafuente et al. 2015)
DOCK11 (Ruiz Lafuente et al. 2015; Bagci et al. 2020)
ECT2 (Bagci et al. 2020)
FARP1 (Bagci et al. 2020)
NGEF (Bagci et al. 2020)
PLEKHG2 (Bagci et al. 2020)
PLEKHG3 (Bagci et al. 2020)
PLEKHG4 (Bagci et al. 2020)
PLEKHG5 (De Toledo et al. 2001)
SWAP70 (Bagci et al. 2020)
TIAM1 (Jaiswal et al. 2013; Bagci et al. 2020)
Where:
  RHOG:GDP = complex of GDP, RHOG
  RHOG:GTP = complex of GTP, RHOG
  RHOG GEFs = any of ITSN1, KALRN, MCF2, PREX1, TRIO, VAV1, VAV3, ARHGEF16, ARHGEF26, ARHGEF5, MCF2L, VAV2
PMID: 9822605, 28196833, 25862245, 24659802, 19713215, 23255595, 20679435, 10652265, 11864571, 10523675, 15133129, 12376551, 11704860, 7476457, 12221096, 12177196, 21621533
Next: step 6, step 4, step 2

Step 2. RHOG GAPs stimulate RHOG GTPase activity
Reaction: RHOG:GTP [plasma membrane] + H2O [cytosol] -> RHOG:GDP [plasma membrane] + Pi [cytosol]
Catalyst: RHOG GAPs [cytosol], GTPase activator activity
The following GTPase activating proteins (GAPs) were shown to bind RHOG and stimulate its GTPase activity, resulting in GTP to GDP hydrolysis and conversion of the active RHO:GTP complex into the inactive RHO:GDP complex:
ARHGAP35 (Amin et al. 2016; supported by Bagci et al. 2020 by showing binding of ARHGAP35 to the constitutively active RHOG mutant)
The following GAPs were shown to bind RHOG and stimulate its GTPase activity in some but not all studies or were only shown to bind to constitutively active RHOG mutant without testing for the activation of the RHOG GTPase activity and are annotated as candidate RHOG GAPs:
ARHGAP1 (Amin et al. 2016: RHOG directed GAP activity; Bagci et al. 2020: no binding to active RHOG)
ARHGAP5 (Bagci et al. 2020: binding to active RHOG)
ARHGAP21 (Bagci et al. 2020: binding to active RHOG)
ARHGAP32 (Bagci et al. 2020: binding to active RHOG)
ARHGAP39 (Bagci et al. 2020: binding to active RHOG)
DEPDC1B (Bagci et al. 2020: binding to active RHOG)
OPHN1 (Amin et al. 2016: RHOG directed GAP activity; Bagci et al. 2020: no binding to active RHOG)
PIK3R1 (Bagci et al. 2020: binding to active RHOG)
The following GAPs were shown to either not act on RHOG or to not bind the constitutively active RHOG mutant in the high throughput screen by Bagci et al. 2020:
ABR (Amin et al. 2016; Bagci et al. 2020)
ARAP2 (Bagci et al. 2020)
ARAP3 (Bagci et al. 2020)
ARHGAP11B (Florio et al. 2015)
ARHGAP12 (Bagci et al. 2020)
ARHGAP17 (Amin et al. 2016; Bagci et al. 2020)
ARHGAP26 (Amin et al. 2016)
ARHGAP29 (Bagci et al. 2020)
ARHGAP31 (Bagci et al. 2020)
ARHGAP36 (Rack et al. 2014)
ARHGAP42 (Bagci et al. 2020)
BCR (Bagci et al. 2020)
DLC1 (Amin et al. 2016)
MYO9A (Bagci et al. 2020)
MYO9B (Bagci et al. 2020)
OCRL (Erdmann et al. 2007; Lichter Konecki et al. 2006; Bagci et al. 2020)
PIK3R2 (Bagci et al. 2020)
RACGAP1 (Amin et al. 2016; Bagci et al. 2020)
SRGAP2 (Bagci et al. 2020)
STARD13 (Amin et al. 2016)
STARD8 (Amin et al. 2016)
SYDE1 (Bagci et al. 2020)
Where:
  RHOG GAPs = any of ARHGAP35, ARHGAP1, ARHGAP5, ARHGAP21, ARHGAP32, ARHGAP39, Depdc1B, OPHN1, PIK3R1
PMID: 31871319, 16777452, 17765681, 25024229, 27481945, 25721503

Step 3. GDIs block activation of RHOG
Reaction: RHOG:GDP [plasma membrane] + ARHGDIA,ARHGDIB,ARHGDIG [cytosol] -> RHOG GDIs:RHOG:GDP [cytosol]
The following GDP dissociation inhibitors (GDIs) bind to RHOG and inhibit its activation:
ARHGDIA (Elfenbein et al. 2009)
ARHGDIB (Vignal et al. 2001)
ARHGDIG (Zalcman et al. 1996; Brunet et al. 2002)
Where:
  ARHGDIA,ARHGDIB,ARHGDIG = any of ARHGDIA, ARHGDIB, ARHGDIG
  RHOG GDIs:RHOG:GDP = complex of RHOG:GDP, ARHGDIA,ARHGDIB,ARHGDIG
PMID: 19581409, 11689693, 8939998, 11967128

Step 4. RHOG translocates to the ER membrane
Reaction: RHOG:GTP [plasma membrane] -> RHOG:GTP [endoplasmic reticulum membrane]
Active GTP-bound RHOG can localize to the endoplasmic reticulum membrane (Vignal et al. 2001). The trafficking mechanism is not known.
PMID: 11689693
Next: step 5

Step 5. RHOG binds effectors at the ER membrane
Reaction: RHOG:GTP + RHOG endoplasmic reticulum effectors -> RHOG:GTP:RHOG endoplasmic reticulum effectors
Location: endoplasmic reticulum membrane
Active GTP-bound RHOG binds to and activates kinectin (KTN1) at the endoplasmic reticulum membrane (Vignal et al. 2001).
In addition, active RHOG binds to the following candidate endoplasmic reticulum membrane effectors identified in the high throughput screen by Bagci et al. 2020:
ANKLE2 (Bagci et al. 2020)
EMD (Bagci et al. 2020)
ESYT1 (Bagci et al. 2020)
LBR (Bagci et al. 2020)
LEMD3 (Bagci et al. 2020)
LETM1 (Bagci et al. 2020)
LMAN1 (Bagci et al. 2020)
NDUFA5 (Bagci et al. 2020)
PGRMC2 (Bagci et al. 2020)
STX5 (Bagci et al. 2020)
VAPB (Bagci et al. 2020)
VRK2 (Bagci et al. 2020)
YKT6 (Bagci et al. 2020)
Where:
  RHOG endoplasmic reticulum effectors = any of KTN1, ANKLE2, EMD, ESYT1, LBR, LEMD3(2-911), LETM1, LMAN1, NDUFA5, PGRMC2, STX5, VAPB, VRK2, PalmC-YKT6
  PalmC-YKT6: with S-palmitoyl-L-cysteine at 194
  RHOG:GTP:RHOG endoplasmic reticulum effectors = complex of RHOG:GTP, RHOG endoplasmic reticulum effectors
PMID: 31871319, 11689693

Step 6. RHOG binds effectors at the plasma membrane
Reaction: RHOG:GTP [plasma membrane] + RHOG plasma membrane effectors [cytosol] -> RHOG:GTP:RHOG plasma membrane effectors [plasma membrane]
Activated GTP bound RHOG binds to the following effectors at the plasma membrane:
DOCK1 (Katoh et al. 2006, Bagci et al. 2020)
DOCK2 (Damoulakis et al. 2014)
DOCK3 (Namekata et al. 2012)
DOCK4 (Hiramoto‑Yamaki et al. 2010, Hiramoto et al. 2006, Bagci et al. 2020 )
IQGAP2 (Wennerberg et al. 2002)
MAP3K11 (Wennerberg et al. 2002)
PLEKHG3 (Bagci et al. 2020)
PLD1 (Wennerberg et al. 2002)
The following candidate effectors that localize to the plasma membrane or cytosol have been found to bind to active RHOG in the high throughput screen by Bagci et al. 2020:
ARFGAP3 (Bagci et al. 2020)
CAV1 (Bagci et al. 2020)
CDC42 (Bagci et al. 2020)
CDC42EP1 (Bagci et al. 2020)
CYFIP1 (Bagci et al. 2020)
DEPDC1B (Bagci et al. 2020)
DIAPH3 (Bagci et al. 2020)
DOCK5 (Bagci et al. 2020)
DSG2 (Bagci et al. 2020)
ELMO2 (Bagci et al. 2020)
EPHA2 (Bagci et al. 2020)
ERBIN (Bagci et al. 2020)
HSPE1 (Bagci et al. 2020)
ITGB1 (Bagci et al. 2020)
KIAA0355 (Bagci et al. 2020)
LAMTOR1 (Bagci et al. 2020)
MCAM (Bagci et al. 2020)
MPP7 (Bagci et al. 2020)
NDUFA5 (Bagci et al. 2020)
NDUFS3 (Bagci et al. 2020)
PAK2 (Bagci et al. 2020)
PAK4 (Bagci et al. 2020)
RAB7A (Bagci et al. 2020)
SHMT2 (Bagci et al. 2020)
STBD1 (Bagci et al. 2020)
TFRC (Bagci et al. 2020)
TMPO (Bagci et al. 2020)
VAMP3 (Bagci et al. 2020)
VANGL1 (Bagci et al. 2020)
Activated RHOG does not act on or does not bind to the following putative effectors in the high throughput screen by Bagci et al. 2020:
ABI1 (Bagci et al. 2020)
ABI2 (Bagci et al. 2020)
ABL2 (Bagci et al. 2020)
AMIGO2 (Bagci et al. 2020)
ARAP2 (Bagci et al. 2020)
ARMCX3 (Bagci et al. 2020)
BAIAP2 (Wennerberg et al. 2002, Bagci et al. 2020)
BAIAP2L1 (Bagci et al. 2020)
BRK1 (Bagci et al. 2020)
CDC42EP4 (Bagci et al. 2020)
FERMT2 (Bagci et al. 2020)
GIT1 (Bagci et al. 2020)
GIT2 (Bagci et al. 2020)
IL32 (Bagci et al. 2020)
JAG1 (Bagci et al. 2020)
NCKAP1 (Bagci et al. 2020)
NHS (Bagci et al. 2020)
PAK1 (Wennerberg et al. 2002)
PAK5 (Wennerberg et al. 2002)
PAK6 (Wennerberg et al. 2002)
PARD6A (Wennerberg et al. 2002)
PLEKHG4 (Bagci et al. 2020)
RAPGEF1 (Bagci et al. 2020)
SLC1A5 (Bagci et al. 2020)
SLITRK3 (Bagci et al. 2020)
SLITRK5 (Bagci et al. 2020)
SNAP23 (Bagci et al. 2020)
SWAP70 (Bagci et al. 2020)
TAOK3 (Bagci et al. 2020)
WAS (WASP) (Wennerberg et al. 2002)
WASF1 (Bagci et al. 2020)
WASF2 (Bagci et al. 2020)
Activated RHOG interacts with the WAVE complex component CYFIP1 (Bagci et al. 2020), but not with the WAVE complex components WASF1 and WASF2 (Bagci et al. 2020). The WAVE complex is not annotated as a RHOG effector.
Where:
  RHOG plasma membrane effectors = any of DOCK1, DOCK2, DOCK3, DOCK4, 2xIQGAP2, MAP3K11, PLEKHG3, PLD1, ARFGAP3, CAV1, CDC42, CDC42EP1, CYFIP1, Depdc1B, DIAPH3 dimer, DOCK5, DSG2, ELMO2, EphA2, ERBIN, HSPE1, ITGB1, GARRE (GARRE1), LAMTOR1, MCAM, MPP7, NDUFS3, PAK2 dimer, PAK4, RAB7A(1-207), SHMT2, STBD1, TFRC(1-760), TMPO, VAMP3, VANGL1
  2xIQGAP2 = complex of 2 IQGAP2
  DIAPH3 dimer = complex of 2 DIAPH3
  PAK2 dimer = complex of 2 PAK2
  RHOG:GTP:RHOG plasma membrane effectors = complex of RHOG:GTP, RHOG plasma membrane effectors
PMID: 22734669, 31871319, 20679435, 17027967, 12376551, 24659802, 16339170

Genes (74): ANKLE2, ARFGAP3, ARHGAP1, ARHGAP21, ARHGAP32, ARHGAP35, ARHGAP39, ARHGAP5, ARHGDIA, ARHGDIB, ARHGDIG, ARHGEF16, ARHGEF26, ARHGEF5, CAV1, CDC42, CDC42EP1, CYFIP1, DEPDC1B, DIAPH3, DOCK1, DOCK2, DOCK3, DOCK4, DOCK5, DSG2, ELMO2, EMD, EPHA2, ERBIN, ESYT1, GARRE1, HSPE1, IQGAP2, ITGB1, ITSN1, KALRN, KTN1, LAMTOR1, LBR, LEMD3, LETM1, LMAN1, MAP3K11, MCAM, MCF2, MCF2L, MPP7, NDUFA5, NDUFS3, OPHN1, PAK2, PAK4, PGRMC2, PIK3R1, PLD1, PLEKHG3, PREX1, RAB7A, RHOG, SHMT2, STBD1, STX5, TFRC, TMPO, TRIO, VAMP3, VANGL1, VAPB, VAV1, VAV2, VAV3, VRK2, YKT6